A biosynthetic gene cluster
Organism: Streptomyces sp. ISID311 (NCBI taxon 2601673)
Biosynthetic class: PKS
Locus: VOQD01000001.1, positions 427967-622305
Annotation: completeness complete, quality questionable.

Genes, in cluster order
- FS847_01740 (TXC99989.1; 1039 aa, + strand): non-ribosomal peptide synthetase. predicted role: biosynthetic, additional; domain order AMP-binding - PCP
- FS847_01745 (TXD00256.1; 404 aa, - strand): serine hydrolase. predicted role: biosynthetic, additional
- FS847_01750 (TXC99990.1; 227 aa, - strand): TetR family transcriptional regulator. predicted role: regulatory
- FS847_01755 (TXC99991.1; 417 aa, + strand): glycosyltransferase family 1 protein. predicted role: biosynthetic, additional; domains Glyco_transf_28
- FS847_01760 (TXC99992.1; 212 aa, - strand): adenylyl-sulfate kinase. EC 2.7.1.25
- FS847_01765 (TXC99993.1; 429 aa, - strand): sulfotransferase
- FS847_01770 (TXC99994.1; 243 aa, - strand): hypothetical protein
- FS847_01775 (TXC99995.1; 410 aa, + strand): class I SAM-dependent methyltransferase
- FS847_01780 (TXC99996.1; 212 aa, + strand): dTDP-4-keto-6-deoxy-D-glucose epimerase. predicted role: biosynthetic, additional; domains dTDP_sugar_isom
- FS847_01785 (TXD00257.1; 315 aa, + strand): NAD(P)-dependent oxidoreductase. predicted role: biosynthetic, additional; domains RmlD_sub_bind
- FS847_01790 (TXC99997.1; 260 aa, + strand): ATP-binding cassette domain-containing protein. predicted role: transport
- FS847_01795 (TXD00258.1; 251 aa, + strand): ABC transporter permease. predicted role: transport
- FS847_01800 (TXC99998.1; 77 aa, - strand): tautomerase pptA
- FS847_01805 (TXD00259.1; 1271 aa, - strand): amino acid adenylation domain-containing protein. predicted role: biosynthetic; domain order AMP-binding - PCP - Thioesterase
- FS847_01810 (TXC99999.1; 311 aa, - strand): EamA family transporter. predicted role: transport
- FS847_01815 (TXD00260.1; 319 aa, + strand): HD domain-containing protein
- FS847_01820 (TXD00001.1; 308 aa, - strand): LysR family transcriptional regulator. predicted role: regulatory
- FS847_01825 (TXD00002.1; 420 aa, + strand): MFS transporter. predicted role: transport
- FS847_01830 (TXD00003.1; 464 aa, - strand): cytochrome P450. predicted role: biosynthetic, additional; domains p450
- FS847_01835 (TXD00004.1; 923 aa, + strand): phosphoenolpyruvate synthase. predicted role: biosynthetic, additional; domains PPDK_N
- FS847_01840 (TXD00005.1; 551 aa, + strand): hypothetical protein
- FS847_01845 (TXD00006.1; 394 aa, + strand): SDR family oxidoreductase. predicted role: biosynthetic, additional; domain order NAD_binding_4
- FS847_01850 (TXD00007.1; 331 aa, + strand): nucleoside-diphosphate kinase
- FS847_01855 (TXD00008.1; 325 aa, + strand): A-factor biosynthesis protein. predicted role: biosynthetic; domains AfsA
- FS847_01860 (TXD00009.1; 216 aa, + strand): nitroreductase family protein. predicted role: biosynthetic, additional; domains PF00881
- FS847_01865 (TXD00010.1; 305 aa, + strand): hypothetical protein
- FS847_01870 (TXD00011.1; 430 aa, + strand): amidohydrolase family protein
- FS847_01875 (TXD00012.1; 289 aa, + strand): SAM-dependent methyltransferase. EC 2.1.1.-
- FS847_01880 (TXD00013.1; 397 aa, + strand): glycosyl transferase. predicted role: biosynthetic; domains MGT
- FS847_01885 (TXD00014.1; 74 aa, - strand): transposase
- FS847_01890 (TXD00015.1; 99 aa, - strand): hypothetical protein
- FS847_01895 (TXD00016.1; 148 aa, - strand): transposase
- FS847_01900 (TXD00017.1; 144 aa, - strand): cold shock domain-containing protein. predicted role: regulatory
- FS847_01905 (TXD00018.1; 345 aa, - strand): 3-oxoacyl-ACP synthase. predicted role: biosynthetic; domains ksIII
- FS847_01910 (TXD00261.1; 2385 aa, - strand): AMP-binding protein. predicted role: biosynthetic; domain order CAL_domain - ACP - PKS_KS(Modular-KS) - PKS_AT - PKS_DH - PKS_KR - ACP
- rfbH (FS847_01915, TXD00019.1; 433 aa, + strand): lipopolysaccharide biosynthesis protein RfbH. predicted role: biosynthetic, additional; domains DegT_DnrJ_EryC1
- FS847_01920 (TXD00262.1; 397 aa, - strand): glycosyl transferase. predicted role: biosynthetic; domains MGT
- FS847_01925 (TXD00263.1; 320 aa, - strand): NAD(P)-dependent oxidoreductase. predicted role: biosynthetic, additional; domains RmlD_sub_bind
- rfbB (FS847_01930, TXD00020.1; 333 aa, - strand): dTDP-glucose 4,6-dehydratase. predicted role: biosynthetic, additional; domain order NAD_binding_4; EC 4.2.1.46
- FS847_01935 (TXD00021.1; 355 aa, - strand): glucose-1-phosphate thymidylyltransferase. predicted role: biosynthetic, additional; domains NTP_transf_3; EC 2.7.7.24
- FS847_01940 (TXD00022.1; 418 aa, - strand): activator-dependent family glycosyltransferase. predicted role: biosynthetic; domains MGT
- FS847_01945 (TXD00264.1; 379 aa, + strand): cytochrome P450. predicted role: biosynthetic, additional; domains p450
- FS847_01950 (TXD00023.1; 67 aa, - strand): ferredoxin. predicted role: other
- FS847_01955 (TXD00024.1; 3644 aa, - strand): SDR family NAD(P)-dependent oxidoreductase. predicted role: biosynthetic; domain order PKS_Docking_Nterm - PKS_KS(Modular-KS) - PKS_AT - PKS_KR - PKS_PP - PKS_KS(Modular-KS) - PKS_AT - PKS_DH - PKS_KR - ACP - Thioesterase
- FS847_01960 (TXD00025.1; 5255 aa, - strand): SDR family NAD(P)-dependent oxidoreductase. predicted role: biosynthetic; domain order PKS_Docking_Nterm - PKS_KS(Modular-KS) - PKS_AT - PKS_KR - PKS_PP - PKS_KS(Modular-KS) - PKS_AT - PKS_DH - PKS_ER - PKS_KR - PKS_PP - PKS_KS(Modular-KS) - PKS_AT - PKS_KR - ACP - PKS_Docking_Cterm
- FS847_01965 (TXD00265.1; 4045 aa, - strand): SDR family NAD(P)-dependent oxidoreductase. predicted role: biosynthetic; domain order PKS_PP - PKS_KS(Modular-KS) - PKS_AT - PKS_KR - PKS_PP - PKS_KS(Modular-KS) - PKS_AT - PKS_DH - PKS_ER - PKS_KR - ACP - PKS_Docking_Cterm
- FS847_01970 (633 aa, - strand): acyltransferase domain-containing protein. predicted role: biosynthetic, additional; domain order PKS_AT - PKS_DH
- FS847_01975 (517 aa, - strand): type I polyketide synthase. predicted role: biosynthetic, additional; domain order ACP - PKS_KS(Modular-KS)
- FS847_01980 (454 aa, - strand): SDR family NAD(P)-dependent oxidoreductase. predicted role: biosynthetic, additional; domain order PKS_KR
- FS847_01985 (913 aa, - strand): type I polyketide synthase. predicted role: biosynthetic; domain order PKS_Docking_Nterm - PKS_KS(Modular-KS) - PKS_AT
- FS847_01990 (TXD00026.1; 5251 aa, - strand): SDR family NAD(P)-dependent oxidoreductase. predicted role: biosynthetic; domain order PKS_KS(Modular-KS) - PKS_AT - PKS_KR - PKS_PP - PKS_KS(Modular-KS) - PKS_AT - PKS_DH - PKS_ER - PKS_KR - PKS_PP - PKS_KS(Modular-KS) - PKS_AT - PKS_KR - ACP - PKS_Docking_Cterm
- FS847_01995 (TXD00266.1; 3952 aa, - strand): SDR family NAD(P)-dependent oxidoreductase. predicted role: biosynthetic; domain order PKS_Docking_Nterm - PKS_KS(Modular-KS) - PKS_AT - PKS_DH - PKS_KR - PKS_PP - PKS_KS(Modular-KS) - PKS_AT - PKS_DH - PKS_ER - PKS_KR - ACP - PKS_Docking_Cterm
- FS847_02000 (TXD00027.1; 378 aa, + strand): molybdopterin-dependent oxidoreductase
- FS847_02005 (TXD00028.1; 133 aa, + strand): hypothetical protein
- FS847_02010 (TXD00029.1; 338 aa, - strand): NADP-dependent oxidoreductase. predicted role: biosynthetic, additional; domain order PKS_ER
- FS847_02015 (TXD00030.1; 328 aa, + strand): helix-turn-helix domain-containing protein. predicted role: regulatory
- FS847_02020 (TXD00031.1; 1068 aa, - strand): cytochrome P450. predicted role: biosynthetic, additional; domains p450
- FS847_02025 (TXD00032.1; 216 aa, + strand): TetR family transcriptional regulator. predicted role: regulatory
- FS847_02030 (TXD00033.1; 4945 aa, - strand): SDR family NAD(P)-dependent oxidoreductase. predicted role: biosynthetic; domain order PKS_Docking_Nterm - PKS_KS(Modular-KS) - PKS_AT - PKS_KR - PKS_PP - PKS_KS(Modular-KS) - PKS_AT - PKS_KR - ACP - PKS_KS(Modular-KS) - PKS_AT - PKS_DH - PKS_KR - PKS_PP - PKS_Docking_Cterm
- FS847_02035 (TXD00034.1; 4243 aa, - strand): SDR family NAD(P)-dependent oxidoreductase. predicted role: biosynthetic; domain order PKS_KS(Hybrid-KS) - PKS_AT - ACP - PKS_KS(Modular-KS) - PKS_AT - PKS_KR - ACP - PKS_KS(Modular-KS) - PKS_AT - PKS_KR - ACP - PKS_Docking_Cterm
- FS847_02040 (TXD00267.1; 470 aa, + strand): NDP-hexose 2,3-dehydratase
- FS847_02045 (TXD00035.1; 214 aa, - strand): TetR family transcriptional regulator. predicted role: regulatory
- FS847_02050 (TXD00036.1; 257 aa, - strand): FadR family transcriptional regulator. predicted role: regulatory
- FS847_02055 (TXD00037.1; 939 aa, + strand): AAA family ATPase. predicted role: regulatory
- FS847_02060 (TXD00038.1; 246 aa, + strand): LuxR family transcriptional regulator
- FS847_02065 (TXD00039.1; 1073 aa, + strand): AAA family ATPase. predicted role: regulatory
- FS847_02070 (TXD00040.1; 238 aa, - strand): 4'-phosphopantetheinyl transferase superfamily protein. predicted role: biosynthetic, additional; domain order ACPS
- FS847_02075 (TXD00041.1; 72 aa, + strand): hypothetical protein
- FS847_02080 (TXD00042.1; 166 aa, + strand): hypothetical protein
- FS847_02085 (TXD00268.1; 159 aa, + strand): hypothetical protein
- FS847_02090 (TXD00043.1; 427 aa, + strand): HAMP domain-containing histidine kinase. predicted role: regulatory
- FS847_02095 (TXD00044.1; 694 aa, + strand): SpoIIE family protein phosphatase. predicted role: other

References: doi:10.1038/s41467-019-08438-0, doi:10.1016/j.bmc.2021.116016

This cluster makes cyphomycin (MIBiG BGC0001877).

Compounds
- cyphomycin: C77H122O26, 1462.8224 Da; SMILES C[C@H](CC[C@H](O)CCC[C@@H](O)C[C@@H](O)[C@@H](C)/C=C/C1=O)[C@H](O)C([C@@]2(O)C[C@@H](O)C[C@@H](C[C@H](C[C@@H](C[C@@H](CCC[C@@H](/C=C/[C@H](C)[C@@H]([C@@H](C)[C@@H](O)[C@H](C)[C@@H](O)[C@@H](C)[C@H](CC)O[C@@H]3O[C@@H](C)[C@@H](O[C@H]4CC[C@H](OC([C@@H]([C@H](O)C5=CC=C(C(C(C)=CC6=O)=O)C6=C5)C)=O)[C@@H](C)O4)[C@](C)(O)C3)O1)O)O)O)O)O2)=O; bioactivity: Antifungal, Antiparasitic; structure evidence: NMR [doi:10.1038/s41467-019-08438-0]; NMR [doi:10.1016/j.bmc.2021.116016]; database ids npatlas:NPA027194, pubchem:146549475